TSPAN18
Organism: Homo sapiens
Identifier: Q96SJ8
Protein name: Tetraspanin-18

Regulation collected from pathway and interaction resources:
AR (Androgen receptor) regulates transcription of TSPAN18 [HTRIdb; PMID 20610535]

Intercellular roles and location: cell surface, extracellular, plasma membrane transmembrane, receptor, transmembrane